TCA cycle and fatty acid biosynthetic pathway
Biosensor-aided high-throughput screening of hyper-producing cells for malonyl-CoA-derived products. Heng Li, et al. Microb Cell Fact. 2017;16:187. PMC5669015, F6

TCA cycle and fatty acid biosynthetic pathway. The reactions catalyzed by iron-sulfur (Fe/S) enzymes are indicated in red

Automatic matches of the figure's words to Homo sapiens gene names (unchecked): FH
